Alkaloid synthesis in Homo sapiens
Subsystem of Swainston2016 - Reconstruction of human metabolic network (Recon 2.2) (BioModels MODEL1603150001), a genome-scale metabolic model of Homo sapiens. It holds 5 reactions and 5 genes.

reaction | equation | compartment | EC | gene rule | PMID
COKECBESr: Carboxylesterase (cocaine) (er) | water + cocaine(1+) => proton + benzoate + ecgoninium methyl ester(1+) | endoplasmic reticulum | 3.1.1.1 | CES2 [HGNC:1864] | 9169443
EGMESTr: ecgonine methyl esterase (ER) | water + ecgoninium methyl ester(1+) => proton + ecgonine + methanol | endoplasmic reticulum | 3.1.1.- | AADAC [HGNC:17] | 8063807
ECGISOr: Ecgonine isomerase (ER) | ecgonine <=> pseudoecgonine | endoplasmic reticulum | 5.1.-.- | - | 8572717
PECGONCOATr: Pseudoecgonine CoA transferase (ER) | ATP(4-) + proton + coenzyme A(4-) + pseudoecgonine => AMP(2-) + diphosphate(3-) + Pseudoecgonyl-CoA | endoplasmic reticulum | - | - | 8572717
NMPTRCOX: N-Methylputrescine:oxygen oxidoreductase (deaminating) | dioxygen + N-methylputrescinium(2+) => hydrogen peroxide + ammonium + 1-methylpyrrolinium | cytoplasm | 1.4.3.6 | AOC2 [HGNC:549] or AOC3 [HGNC:550] or AOC1 [HGNC:80] | 2051998, 3111885

Genes: CES2, AADAC, AOC2, AOC3, AOC1